GNG3
Type: protein
Organism: Homo sapiens
Identifier: P63215
Protein name: Guanine nucleotide-binding protein G(I)/G(S)/G(O) subunit gamma-3

Curated causal relations that act on it:
1. SMO (Protein smoothened) up-regulates GNG3 by binding.
  Evidence (PMID 16885213; Homo sapiens): Consistent with its predicted topology, smo couples to a specific family of inhibitory g protein (gis) to regulate hh signaling.
  Evidence (PMID 23074268; Homo sapiens): Consistent with its predicted topology, smo couples to a specific family of inhibitory g protein (gis) to regulate hh signaling.